Bleomycin
Cricetulus griseus, Comparative Toxicogenomics Database, MeSH D001761

Bleomycin results in increased expression of protein modified form:
- H2AX (PMID 29289706)

Interactions in context:
- [ERCC4 protein binds to ERCC1 protein] which results in increased susceptibility to Bleomycin (PMID 22007867)
- ERCC4 protein affects the susceptibility to Bleomycin (PMID 22007867)
- FANCG gene mutant form results in increased susceptibility to Bleomycin (PMID 11751423)
- MUTYH gene mutant form promotes the reaction [Bleomycin results in increased expression of H2AX protein modified form] (PMID 29289706)
- OGG1 gene mutant form promotes the reaction [Bleomycin results in increased expression of H2AX protein modified form] (PMID 29289706)
